Type: protein
Organism: Homo sapiens

Curated causal relations that act on it:
1. NR2F1 (COUP transcription factor 1) increases the expression of [this protein] by transcriptional regulation.
  Evidence (PMID 34215582; Mus musculus, brain): We demonstrated that high expression of COUP-TFI induces MEC cell fate and protocadherin 19 expression. We next demonstrated that COUP-TFI is able to directly bind to a conserved Sp1/COUP-TFI binding site in the [this protein] promoter region by chromatin immunoprecipitation (ChIP) (Fig. 6, E and F).

Regulated entity: PCDH19
Identifier: Q8TAB3
Protein name: Protocadherin-19